CFTR: pathway-derived functional interactions
Reactome functional interaction network. Organism: Homo sapiens.

CFTR acts on [catalysis, same complex, shared input] RPS27A, UBA52, UBB, UBC.
CFTR is acted on by [activation] CHMP2A, CHMP2B, CHMP3, CHMP4A, CHMP4B, CHMP4C, CHMP6, CHMP7, MVB12A, MVB12B, TSG101, UBAP1, VPS28, VPS37A, VPS37B, VPS37C, VPS37D.
CFTR is acted on by [catalysis] ADRM1, PSMA1, PSMA2, PSMA3, PSMA4, PSMA5, PSMA6, PSMA7, PSMB1, PSMB2, PSMB3, PSMB4, PSMB5, PSMB6, PSMB7, PSMC1, PSMC2, PSMC3, PSMC4, PSMC5, PSMC6, PSMD1, PSMD11, PSMD12, PSMD13, PSMD14, PSMD2, PSMD3, PSMD6, PSMD7, PSMD8, SEM1.
CFTR is acted on by [expression control] ATF1, CEBPA, CEBPD, CREB1, NFKB1, RELA, TFAP2A.
CFTR is functionally linked, without direction, to [same complex, shared input] AAK1, ACTR2, ACTR3, AMPH, ARPC1A, ARPC2, ARPC3, ARPC4, ARPC5, BIN1, CLTA, CLTB, CLTC, CLTCL1, CTTN, DERL1, DNAJC6, DNM2, DYNC1H1, DYNC1I1, DYNC1I2, DYNC1LI1, DYNC1LI2, DYNLL1, DYNLL2, EPS15, ERLEC1, ERLIN1, ERLIN2, FCHO1, FCHO2, FNBP1, FNBP1L, GAK, GAPVD1, HDAC6, HIP1, HIP1R, HSF1, HSP90AA1, HSP90AB1, HSPA8, ITSN1, LAMP2, NECAP1, OCRL, OS9, PACSIN2, PIK3C2A, RAB5A, REPS1, RHOQ, RNF185, RNF5, SEL1L, SGIP1, SH3GL2, SNX9, SYNJ1, SYNJ2, TRIP10, VCP, WASL.
CFTR is functionally linked, without direction, to [same complex] GOPC, PRKN, UBE2N, UBE2V1, USP10.
CFTR is inhibited by (-) [inhibition, same complex, shared input] AP2A1, AP2A2, AP2B1, AP2M1, AP2S1.